SEED subsystem: Listeria Pathogenicity Island LIPI-1 extended

Listeria main pathogenicity island LIPI-1 comprises 7 ORFs from lmo0200 to lmo0206 and carries virulence genes essential for intracellular parasitism. LIPI-1 is stably inserted at the same locus in genomes of pathogenic L. monocytogenes and L. ivanovii. It is missing from genomes of nonpathogenic L. innocua and L. welshimeri (apparently due to a deletion), and is corrupt in L. seeligeri. LIPI-1 has G+C composition similar to that of listerial core genome, lacks obvious traces of mobility factors, and its insertion locus is devoid of usual integration signals, such as tRNAs, repeats, etc (however, 2 small ORFs distantly related to viral proteins are located at its extreme right end). LIPI-1 appears ancient, acquired by common Listeria ancestor.

An attempt to extend this subsystem in order to identify related virulence factors in other microbial pathogens has revealed orthologs for the majority of Listeria proteins located within LIPI-1 in several Gram(+) pathogens - with a notable exception of ActA, which has no prokaryotic homologs. Surface protein ActA is necessary and sufficient for Listeria’s unique actin-based motility within the cytoplasm of an infected cell. ActA causes polymerization of host actin filaments at one pole of the bacterium into long tails that propel the bacteria through the cytoplasm. (Listeria and Shigella flexneri are the only two unrelated facultative intracellular pathogens which spread from cell to cell by using this mode of intracellular movement. However, IcsA (VirG) surface protein in S. flexneri required for this motility has no sequence similarity with ActA.) Evolutionary origin of ActA is not clear, but it contains functional domains that mimic the natural role of the mammalian Arp2/3 complex-activating proteins of the WASP/Scar family, involved in dynamic remodeling of actin cytoskeleton.

Variant codes:

1 = full length pathogenicity island LIPI-1 is present in a genome
9 = Listeria species with LIPI-1 completely or partially deleted
2 = homolog of one or more proteins from LIPI-1 can be asserted in an organism other than Listeria
-1 = no homologs of any LIPI-1 proteins are evident in a genome

References:
1. Vazquez-Boland JA, Dominguez-Bernal G, Gonzalez-Zorn B, Kreft J, Goebel W. 2001. Pathogenicity islands and virulence evolution in Listeria. Microbes Infect. 3(7):571-584. PMID: 11418331

2. Glaser P, et al., and Cossart P. 2001. Comparative genomics of Listeria species.
Science 294(5543):849-852. PMID: 11679669

3. A.A. Salyers and D.D. Whiott. Bacterial Pathogenesis. 2002. ASM Press, Herndon, VA.